Organism: Sus scrofa (Pig)

Member: Glutathione hydrolase 1 proenzyme, gene GGT1, UniProt P20735, EC 3.4.19.13, 2.3.2.2, 3.4.19.14
  an N-terminal (5-L-glutamyl)-[peptide] + an alpha-amino acid <=> 5-L-glutamyl amino acid + an N-terminal L-alpha-aminoacyl-[peptide] [RHEA:23904]
  glutathione + H2O => L-cysteinylglycine + L-glutamate [RHEA:28807]
  an S-substituted glutathione + H2O => an S-substituted L-cysteinylglycine + L-glutamate [RHEA:59468]
  leukotriene C4 + H2O => leukotriene D4 + L-glutamate [RHEA:31563]
  (13R)-S-glutathionyl-(14S)-hydroxy-(4Z,7Z,9E,11E,16Z,19Z)-docosahexaenoate + H2O => (13R)-S-cysteinylglycyl-(14S)-hydroxy-(4Z,7Z,9E,11E,16Z,19Z)-docosahexaenoate + L-glutamate [RHEA:53512]
  Regulation: Activated by autocatalytic cleavage.
  Location: Cell membrane; Single-pass type II membrane protein
  Function: Cleaves the gamma-glutamyl bond of extracellular glutathione (gamma-Glu-Cys-Gly), glutathione conjugates (such as maresin conjugate (13R)-S-glutathionyl-(14S)-hydroxy-(4Z,7Z,9E,11E,16Z,19Z)-docosahexaenoate, MCTR1) and other gamma-glutamyl compounds (such as leukotriene C4, LTC4). The metabolism of glutathione by GGT1 releases free glutamate and the dipeptide cysteinyl-glycine, which is hydrolyzed to cysteine and glycine by dipeptidases. In the presence of high concentrations of dipeptides and some amino acids, can also catalyze a transpeptidation reaction, transferring the gamma-glutamyl moiety to an acceptor amino acid to form a new gamma-glutamyl compound. Contributes to cysteine homeostasis, glutathione homeostasis and in the conversion of the leukotriene LTC4 to LTD4.
  Evidence for the pathway: by similarity

Pathway: leukotriene D4 biosynthesis (lipid metabolism) in Sus scrofa (Pig).
